P2Y purinoceptor 1 (gene P2RY1, UniProt P47900, HMDBP02941, locus 3q25.2); also called ATP receptor, P2Y1, Purinergic receptor

Organism: Homo sapiens
Location: Cell membrane; Multi-pass membrane protein
General function: Involved in activation of phospholipase C activity by G
Specific function: Receptor for extracellular adenine nucleotides such as ATP and ADP. In platelets binding to ADP leads to mobilization of intracellular calcium ions via activation of phospholipase C, a change in platelet shape, and probably to platelet aggregation
Domains: 7tm_1 (PF00001)

Associated metabolites:
Calcium

Gene Ontology:
Component: cell part; integral to membrane; intrinsic to membrane; membrane part
Function: g-protein coupled receptor activity; nucleotide receptor activity, g-protein coupled; purinergic nucleotide receptor activity, g-protein coupled; receptor activity; transmembrane receptor activity; signal transducer activity; molecular transducer activity
Process: cell surface receptor linked signaling pathway; signaling; signaling pathway; g-protein coupled receptor protein signaling pathway

References:
PMID 15489334, PMID 18088087, PMID 8666290, PMID 8579591, PMID 8630005, PMID 9442040